# SUV39H2
Organism: Homo sapiens
Identifier: Q9H5I1
Protein name: Histone-lysine N-methyltransferase SUV39H2

Regulation collected from pathway and interaction resources:
Binding partners, no direction known: ABL1 [DOMINO, SPIKE; PMID 17474147]; APPL2 [HuRI, IntAct; PMID 23455924, 25416956, 31515488]; CGGBP1 [HPRD, SPIKE; PMID 16169070]; CRK [DOMINO, SPIKE; PMID 17474147]; EWSR1 [HPRD, SPIKE; PMID 16189514, 16713569]; FYN [DOMINO, SPIKE; PMID 17474147]; GRB2 [DOMINO, SPIKE; PMID 17474147]; NCK1 [DOMINO, SPIKE; PMID 17474147]; PIK3R1 [DOMINO, SPIKE; PMID 17474147]; PLCG1 [DOMINO, InnateDB, SPIKE; PMID 17474147]; UBE2V2 [HPRD, SPIKE; PMID 16169070]

Intercellular roles and location: intracellular, receptor